Organism: Saccharopolyspora erythraea (strain ATCC 11635 / DSM 40517 / JCM 4748 / NBRC 13426 / NCIMB 8594 / NRRL 2338)

Sub-pathway: (R)-pantoate from 3-methyl-2-oxobutanoate
Step 1 of 2: 3-methyl-2-oxobutanoate hydroxymethyltransferase, gene panB (SACE_1604), UniProt A4FA49, EC 2.1.2.11
  (6R)-5,10-methylene-5,6,7,8-tetrahydrofolate + 3-methyl-2-oxobutanoate + H2O = 2-dehydropantoate + (6S)-5,6,7,8-tetrahydrofolate [RHEA:11824]
  Cofactors: Mg(2+)
  Location: Cytoplasm
  Function: Catalyzes the reversible reaction in which hydroxymethyl group from 5,10-methylenetetrahydrofolate is transferred onto alpha-ketoisovalerate to form ketopantoate.
  Evidence for the pathway: by sequence model

Sub-pathway: beta-alanine from L-aspartate
Step 1 of 1: Aspartate 1-decarboxylase, gene panD (SACE_0407), UniProt A4F6T1, EC 4.1.1.11
  L-aspartate + H(+) = beta-alanine + CO2 [RHEA:19497]
  Cofactors: pyruvate
  Location: Cytoplasm
  Function: Catalyzes the pyruvoyl-dependent decarboxylation of aspartate to produce beta-alanine.
  Evidence for the pathway: by sequence model

Sub-pathway: (R)-pantothenate from (R)-pantoate and beta-alanine
Step 1 of 1: Pantothenate synthetase, gene panC (SACE_0406), UniProt A4F6T0, EC 6.3.2.1
  (R)-pantoate + beta-alanine + ATP = (R)-pantothenate + AMP + diphosphate + H(+) [RHEA:10912]
  Location: Cytoplasm
  Evidence for the pathway: by sequence model

Pathway: (R)-pantothenate biosynthesis (cofactor biosynthesis) in Saccharopolyspora erythraea (strain ATCC 11635 / DSM 40517 / JCM 4748 / NBRC 13426 / NCIMB 8594 / NRRL 2338).
